EC 3.4.23.46: memapsin 2 (BRENDA) (part 2 of 10)
Reaction: broad endopeptidase specificity. Cleaves Glu-Val-Asn-Leu-/-Asp-Ala-Glu-Phe in the Swedish variant of Alzheimer's amyloid precursor protein

Hamada, Y.; Igawa, N.; Ikari, H.; Ziora, Z.; Nguyen, J.T.; Yamani, A.; Hidaka, K.; Kimura, T.; Saito, K.; Hayashi, Y.; Ebina, M.; Ishiura, S.; Kiso, Y. beta-Secretase inhibitors: modification at the P4 position and improvement of inhibitory activity in cultured cells (2006), Bioorg. Med. Chem. Lett., 16, 4354-4359.
Organisms: Homo sapiens
Protein: BACE1 (P56817)
Substrates and products: ((7-methoxycoumarin-4-yl)acetyl)-Ser-Glu-Val-Asn-Leu-Asp-Ala-Glu-Phe-Lys(2,4-dinitrophenyl)-Arg-Arg-NH2 + H2O -> ((7-methoxycoumarin-4-yl)acetyl)-Ser-Glu-Val-Asn-Leu + Asp-Ala-Glu-Phe-Lys(2,4-dinitrophenyl)-Arg-Arg-NH2 (synthesis, structure and potencies of beta-secretase BACE1 inhibitors optimized, effects of P4 modification on BACE1 inhibitory activity analyzed)
Inhibitors (-): (2S,5S,8S,11S,14S)-14-amino-5-benzyl-8-(cyclohexylmethyl)-16-(5-fluoro-2,6-dioxo-1,2,3,6-tetrahydropyrimidin-4-yl)-2-hydroxy-11-(1-methylethyl)-4,7,10,13,16-pentaoxo-N-[3-(2H-tetrazol-5-yl)phenyl]-3,6,9,12-tetraazahexadecan-1-amide (i.e. KMI-574, 100% and 97% inhibition at 2 microM and 0.2 microM, respectively, 84% inhibition of beta-secretase BACE1 in cultured cell-based assay at 100 microM); structures of BACE1 inhibitors containing a tetrazole ring at the P4 position indicated, inhibitory activities summarized
IC50: 0.0056 mM for (2S,5S,8S,11S,14S)-14-amino-5-benzyl-8-(cyclohexylmethyl)-16-(5-fluoro-2,6-dioxo-1,2,3,6-tetrahydropyrimidin-4-yl)-2-hydroxy-11-(1-methylethyl)-4,7,10,13,16-pentaoxo-N-[3-(2H-tetrazol-5-yl)phenyl]-3,6,9,12-tetraazahexadecan-1-amide (i.e. KMI-574, used as a substrate transition-state mimic)
Specific activity: BACE1 inhibitors generated by 9-fluorenylmethoxycarbonyl-solid-phase peptide synthesis methods, characterization of BACE1 inhibitor KMI-574, generation by replacement of acidic tetrazole ring with hydrogen bond acceptor group indicated, potent inhibitory activity in cultured cells as well as in vitro enzymatic assay shown, inhibitory activities summarized
Source tissue: HEK-293 cell (stably expressing human BACE1 enzyme, used for inhibition assay)
Temperature optimum: 37 °C (cellular inhibition assay at)
Crystal structure: conformational study of BACE1 inhibitor shown, molecular surface model and stereoview indicated
Purification: SDS-PAGE
Application: pharmacology (design of inhibitor drugs for treatment of Alzheimer disease)
Names used: BACE1; beta-secretase; beta-site APP (amyloid precursor protein) cleaving enzyme

Fobare, W.F.; Solvibile, W.R.; Robichaud, A.J.; Malamas, M.S.; Manas, E.; Turner, J.; Hu, Y.; Wagner, E.; Chopra, R.; Cowling, R.; Jin, G.; Bard, J. Thiophene substituted acylguanidines as BACE1 inhibitors (2007), Bioorg. Med. Chem. Lett., 17, 5353-5356.
Organisms: Homo sapiens
Protein: BACE1 (P56817)
Substrates and products: non-peptidic small molecule inhibitors of beta-secretase BACE1 generated, inhibitory activities analyzed by BACE1-FRET assay
Inhibitors (-): design of selective non-peptidic small molecule inhibitors of beta-secretase BACE1, substitution of a thiophene ring for the key pyrrole nucleus in a series of substituted acylguanidines performed
Specific activity: generation of selective non-peptidic small molecule inhibitors of BACE1, reagents and synthetic route summarized
Crystal structure: inhibitor binding site depicted, enhanced affinity by propyloxyphenyl substituent and projection into the S1-S3 pocket of the BACE1 site confirmed, molecular surface model and stereoview indicated
Application: pharmacology (design of inhibitor drugs for treatment of Alzheimer disease)
Names used: BACE1; beta-secretase

Hamada, Y.; Ohta, H.; Miyamoto, N.; Yamaguchi, R.; Yamani, A.; Hidaka, K.; Kimura, T.; Saito, K.; Hayashi, Y.; Ishiura, S.; Kiso, Y. Novel non-peptidic and small-sized BACE1 inhibitors (2008), Bioorg. Med. Chem. Lett., 18, 1643-1647.
Organisms: Homo sapiens
Protein: BACE1 (P56817)
Substrates and products: synthesis, structure and potencies of beta-secretase BACE1 inhibitors optimized, in vivo enzymatic stability and permeability across the blood-brain barrier of penta-peptidic inhibitors analyzed, stereoview and molecular surface properties shown, reagents and conditions summarized
Inhibitors (-): 2-[[(1S,2S)-1-benzyl-2-hydroxy-3-oxo-3-[[3-(2H-tetrazol-5-yl)phenyl]amino]propyl]carbamoyl]-6-[[(4S)-4-phenyl-1,3-oxazolidin-3-yl]carbonyl]pyridin-4-yl methanesulfonate (i.e. KMI-1036, BACE1 inhibitors with a 5-membered ring at the P3 position and their BACE1 inhibitory activities summarized); 3-[(2H-tetrazol-5-ylcarbonyl)amino]-L-alanyl-L-valyl-N-((1S,2R)-1-benzyl-3-[(3,5-di-2H-tetrazol-5-ylphenyl)amino]-2-hydroxy-3-oxopropyl)-L-leucinamide (i.e. KMI-684, beta-secretase inhibitors with a hydroxymethylcarbonyl (HMC) isostere, inihbitory activities optimized); 3-[(2H-tetrazol-5-ylcarbonyl)amino]-L-alanyl-L-valyl-N-((1S,2R)-1-benzyl-3-[(3,5-dicarboxyphenyl)amino]-2-hydroxy-3-oxopropyl)-L-leucinamide (i.e. KMI-429, beta-secretase inhibitors with a hydroxymethylcarbonyl (HMC) isostere, inihbitory activities optimized); 3-[(2H-tetrazol-5-ylcarbonyl)amino]-L-alanyl-L-valyl-N-((1S,2R)-1-benzyl-3-[(3-carboxyphenyl)amino]-2-hydroxy-3-oxopropyl)-L-leucinamide (i.e. KMI-420, beta-secretase inhibitors with a hydroxymethylcarbonyl (HMC) isostere, inihbitory activities optimized); 3-[(2H-tetrazol-5-ylcarbonyl)amino]-L-alanyl-L-valyl-N-[(1S,2R)-1-benzyl-2-hydroxy-3-oxo-3-([3-(2H-tetrazol-5-yl)phenyl]amino)propyl]-L-leucinamide (i.e. KM-570, beta-secretase inhibitors with a hydroxymethylcarbonyl (HMC) isostere, inihbitory activities optimized); isophthalic-type aromatic residues at the P2 position and an HMC isostere at the P1 position used as lead compounds for generation of novel inhibitors against beta-secretase BACE1, development of novel inhibitors against beta-secretase BACE1 studied, novel nonpeptidic and small-sized BACE1 inhibitors possessing a 2,6-pyridinedicarboxylic, chelidamic or chelidonic residue at the P2 position described, inhibitory activities summarized; N-[(1S,2S)-1-benzyl-2-hydroxy-3-oxo-3-[[3-(2H-tetrazol-5-yl)phenyl]amino]propyl]-4-oxo-6-[[(4S)-4-phenyl-1,3-oxazolidin-3-yl]carbonyl]-1,4-dihydropyridine-2-carboxamide (i.e. KMI-1030, BACE1 inhibitors with a 5-membered ring at the P3 position and their BACE1 inhibitory activities summarized); N-[(1S,2S)-1-benzyl-2-hydroxy-3-oxo-3-[[3-(2H-tetrazol-5-yl)phenyl]amino]propyl]-4-oxo-6-[[(4S)-4-phenyl-1,3-oxazolidin-3-yl]carbonyl]-4H-pyran-2-carboxamide (i.e. KMI-1027, BACE1 inhibitors with a 5-membered ring at the P3 position and their BACE1 inhibitory activities summarized); N-[(1S,2S)-1-benzyl-2-hydroxy-3-oxo-3-[[3-(2H-tetrazol-5-yl)phenyl]amino]propyl]-6-[[(4S)-4-phenyl-1,3-oxazolidin-3-yl]carbonyl]pyridine-2-carboxamide (i.e. KMI-1023, BACE1 inhibitors with a 5-membered ring at the P3 position and their BACE1 inhibitory activities summarized)
IC50: beta-secretase inhibitors with a hydroxymethylcarbonyl (HMC) isostere used as a substrate transition-state mimic, potent BACE1 inhibitory activities of about 0.0012 mM IC50 shown, BACE1 inhibitors with a 5-membered ring at the P3 position and their BACE1 inhibitory activities summarized; 0.0012 mM for 3-[(2H-tetrazol-5-ylcarbonyl)amino]-L-alanyl-L-valyl-N-((1S,2R)-1-benzyl-3-[(3,5-di-2H-tetrazol-5-ylphenyl)amino]-2-hydroxy-3-oxopropyl)-L-leucinamide (i.e. KMI-684, used as a substrate transition-state mimic); 0.0039 mM for 3-[(2H-tetrazol-5-ylcarbonyl)amino]-L-alanyl-L-valyl-N-((1S,2R)-1-benzyl-3-[(3,5-dicarboxyphenyl)amino]-2-hydroxy-3-oxopropyl)-L-leucinamide (i.e. KMI-429, used as a substrate transition-state mimic); 0.0048 mM for 3-[(2H-tetrazol-5-ylcarbonyl)amino]-L-alanyl-L-valyl-N-[(1S,2R)-1-benzyl-2-hydroxy-3-oxo-3-([3-(2H-tetrazol-5-yl)phenyl]amino)propyl]-L-leucinamide (i.e. KMI-570, used as a substrate transition-state mimic); 0.0082 mM for 3-[(2H-tetrazol-5-ylcarbonyl)amino]-L-alanyl-L-valyl-N-((1S,2R)-1-benzyl-3-[(3-carboxyphenyl)amino]-2-hydroxy-3-oxopropyl)-L-leucinamide (i.e. KMI-420, used as a substrate transition-state mimic); 0.05 mM for N-[(1S,2S)-1-benzyl-2-hydroxy-3-oxo-3-[[3-(2H-tetrazol-5-yl)phenyl]amino]propyl]-4-oxo-6-[[(4S)-4-phenyl-1,3-oxazolidin-3-yl]carbonyl]-4H-pyran-2-carboxamide (i.e. KMI-1027, BACE1 inhibitors with a 5-membered ring at the P3 position and their BACE1 inhibitory activities summarized); 0.096 mM for 2-[[(1S,2S)-1-benzyl-2-hydroxy-3-oxo-3-[[3-(2H-tetrazol-5-yl)phenyl]amino]propyl]carbamoyl]-6-[[(4S)-4-phenyl-1,3-oxazolidin-3-yl]carbonyl]pyridin-4-yl methanesulfonate (i.e. KMI-1036, BACE1 inhibitors with a 5-membered ring at the P3 position and their BACE1 inhibitory activities summarized); 0.14 mM for N-[(1S,2S)-1-benzyl-2-hydroxy-3-oxo-3-[[3-(2H-tetrazol-5-yl)phenyl]amino]propyl]-6-[[(4S)-4-phenyl-1,3-oxazolidin-3-yl]carbonyl]pyridine-2-carboxamide (i.e. KMI-1023, BACE1 inhibitors with a 5-membered ring at the P3 position and their BACE1 inhibitory activities summarized); 0.36 mM for N-[(1S,2S)-1-benzyl-2-hydroxy-3-oxo-3-[[3-(2H-tetrazol-5-yl)phenyl]amino]propyl]-4-oxo-6-[[(4S)-4-phenyl-1,3-oxazolidin-3-yl]carbonyl]-1,4-dihydropyridine-2-carboxamide (i.e. KMI-1030, BACE1 inhibitors with a 5-membered ring at the P3 position and their BACE1 inhibitory activities summarized)
Specific activity: synthesis, structure and potencies of BACE1 inhibitors shown, inhibitory assays summarized, novel nonpeptidic and small-sized BACE1 inhibitors developed, design of small-sized BACE1 inhibitor 2 possessing heterocyclic ring at the P2 position shown, reagents and conditions summarized, BACE1 inhibitors possessing benzylamino-type groups at the P3 position and their BACE1 inhibitory activities summarized, BACE1 inhibitors with a 5-membered ring at the P3 position and inhibitory activities indicated, molecular surface properties shown
Crystal structure: conformational study of BACE1 inhibitor, molecular surface model and stereoview indicated
Application: pharmacology (design of inhibitor drugs for treatment of Alzheimer disease)
Names used: BACE1; beta-secretase

Cole, S.L.; Vassar, R. BACE1 structure and function in health and Alzheimers disease (2008), Curr. Alzheimer Res., 5, 100-120.
Organisms: Homo sapiens
Protein: BACE1 (P56817)
Substrates and products: substrate specificity of BACE1 summarized, identification of different substrates suggests several roles in brain, association of complete abolishment of BACE1 with specific behavioral and physiological alterations discussed, relationships between key risk factors for Alzheimer disease and pathogenic alterations of BACE1 summarized
Specific activity: basic biology of BACE1 focusing on the regulation, structure and function reviewed, overview about dysregulation of BACE1 in Alzheimer disease, behavioral and physiological alterations of BACE1 knockout mice described, putative function of BACE1 during normal conditions summarized, relationship between key risk factors for Alzheimer disease and the pathogenic alterations in BACE1 observed in the diseased state discussed
Variants: overview about BACE1 knockout (BACE1-/-) mice instrumental in validating BACE1 as the authentic beta-secretase in vivo, behavioral and physiological alterations of BACE1 knockout mice summarized
Application: pharmacology (overview about therapeutic strategies by focusing on BACE1 for treatment of Alzheimer disease)
Names used: BACE1; beta-secretase; beta-site APP cleaving enzyme 1

Ghosh, A.K.; Kumaragurubaran, N.; Hong, L.; Koelsh, G.; Tang, J. Memapsin 2 (beta-secretase) inhibitors: drug development (2008), Curr. Alzheimer Res., 5, 121-131.
Organisms: Homo sapiens, Mus musculus
Protein: BACE1 (P56817) [Homo sapiens]; Bace1 (P56818) (transgenic mice strain Tg2576) [Mus musculus]
Substrates and products: properties of memapsin 2 inhibitors analyzed by cellular assay [Mus musculus]; properties of memapsin 2 inhibitors analyzed by inhibitory and cellular assays [Homo sapiens]
Inhibitors (-): GRL-8234 (i.e. inhibitor 24, inhibitory and cellular assays described) [Homo sapiens, Mus musculus]
Ki: 0.0018 mM for GRL-8234 (i.e. inhibitor 24, memapsin 2 enzyme inhibition assay) [Homo sapiens]
IC50: 0.001 mM for GRL-8234 (i.e. inhibitor 24, in Chinese hamster ovary cells) [Homo sapiens]
Specific activity: synthesis, structure and potencies of memapsin 2 inhibitors shown, memapsin 2 enzyme inhibitory and cellular assays described, up to 65% reduction of plasma amyloid-beta peptide in transgenic mice indicated, ligand-binding site interactions indicated by stereoview of X-ray structure [Homo sapiens]; synthesis, structure and potencies of memapsin 2 inhibitors shown, up to 65% reduction of plasma amyloid-beta peptide in transgenic mice indicated [Mus musculus]
Source tissue: CHO cell (inhibitor drugs tested) [Homo sapiens]
Crystal structure: stereoview of the X-ray crystal structure of inhibitor complex with memapsin 2 indicated [Homo sapiens]
Application: pharmacology (development of inhibitor drugs for the treatment of Alzheimer disease) [Homo sapiens, Mus musculus]
Names used: BACE1 [Homo sapiens, Mus musculus]; beta-secretase [Homo sapiens, Mus musculus]; memapsin 2 [Homo sapiens, Mus musculus]

Stockley, J.H.; Ravid, R.; ONeill, C. Altered beta-secretase enzyme kinetics and levels of both BACE1 and BACE2 in the Alzheimers disease brain (2006), FEBS Lett., 580, 6550-6560.
Organisms: Homo sapiens
Protein: BACE1 (P56817)
Natural substrates and products: amyloid beta-precursor protein + H2O -> ?
Substrates and products: ((7-methoxycoumarin-4-yl)acetyl)-Ser-Glu-Val-Asn-Leu-Asp-Ala-Glu-Phe-Lys(2,4-dinitrophenyl) + H2O -> ((7-methoxycoumarin-4-yl)acetyl)-Ser-Glu-Val-Asn-Leu + Asp-Ala-Glu-Phe-Lys(2,4-dinitrophenyl) (MCA, cleavage product measured by fluorescence assay, significant increases in beta-secretase activity to varying degrees in Alzheimer disease cases identified, increase not immediately correlated with levels of BACE1, differences between BACE1 and BACE2 analyzed)
Inhibitors (-): KTEETSEVN(statine)VAEF (i.e. P10-P40 StatVal, activity completely abolished using saturating dose of 2.1 microM of the inhibitor, cleavage products of beta-secretase measured by fluoresence assay)
IC50: 0.041 mM for KTEETSEVN(statine)VAEF (i.e. P10-P40 StatVal, dose-dependent inhibition shown, cleavage determined by fluoresence assay)
KM: significant individual variations of Vmax and Km values determined, Vmax values found to be significantly increased in Alzheimer disease cases
Specific activity: dysregulation of BACE1 expression and activity measured in normal and Alzheimer brains, differences between BACE1 and BACE2 analyzed, kinetics of beta-secretase enzymatic activity in individual normal and Alzheimer brains shown, activity found to be saturable following Michaelis-Menten kinetics, increased Vmax of BACE1 in Alzheimer disease cases not found to be correlated with levels of BACE1, decreased BACE1 and BACE2 levels found to be correlated with severity of neurofibrillary pathology and synaptic loss in Alzheimer disease
Source tissue: brain (Alzheimer disease brain and control)
Molecular weight: Western blot, closely spaced doublet of about 73-75 kDa identified, detection of lower molecular weight forms including a very light band detected at about 45 kDa, no cross-reactivity to BACE2 identified, major BACE1 immunoreactive band of about 75 kDa considered for comparative analysis
pH optimum: 4.5 (activity assay at)
Temperature optimum: 37 °C (activity assay at)
Names used: BACE1; beta-secretase

Lahiri, D.K.; Maloney, B.; Ge, Y.W. BACE1 gene promoter is differentially regulated: detection of a novel promoter region for its cell type-specific regulation (2006), J. Mol. Neurosci., 28, 193-210.
Organisms: Homo sapiens
Protein: BACE1 (P56817)
Substrates and products: structure and regulatory elements of beta-secretase BACE1 promoter analyzed, comparative model of transcriptional regulation between BACE1 and BACE2 presented; products: (not stated)
Source tissue: glioblastoma cell line glioblastoma-astrocytoma cell line U373, nuclear extracts used for promoter-protein binding studies; HeLa cell nuclear extracts used for promoter-protein binding studies, hypoxic cells included; lymphoma cell line U937, nuclear extracts used for promoter-protein binding studies; neuroblastoma cell line NB, nuclear extracts used for promoter-protein binding studies
Variants: BACE1-driven reporter protein expression, transfection of rat cortical cultures
Names used: BACE1; beta-secretase
Specific activity (µmol/min/mg): characterization of structure and regulatory region of the beta-secretase BACE1 promoter, more repetitive elements in BACE1 than in BACE2 identified, regulatory domains of BACE1 promoter shown to be different from those of BACE2, DNA-protein interaction studies performed, BACE1-driven reporter protein expression shown to be higher than those of BACE2, operation of BACE1 through a single transcriptional control site suggested, differences to BACE2 summarized, genomic mapping of BACE1 and BACE2 on chromosome and of functional domains performed

Tamagno, E.; Guglielmotto, M.; Aragno, M.; Borghi, R.; Autelli, R.; Giliberto, L.; Muraca, G.; Danni, O.; Zhu, X.; Smith, M.A.; Perry, G.; Jo, D.G.; Mattson, M.P.; Tabaton, M. Oxidative stress activates a positive feedback between the gamma- and beta-secretase cleavages of the beta-amyloid precursor protein (2008), J. Neurochem., 104, 683-695.
Organisms: Mus musculus, Mus musculus BalbC
Protein: Bace1 (P56818) (BalbC mice) [Mus musculus, Mus musculus BalbC]
Substrates and products: BACE1 expression shown to be stimulated by oxidative stress, mechanism of transcriptional induction of BACE1 by oxidative stress discussed as a contribution to production of pathological levels of amyloid beta protein in Alzheimer disease [Mus musculus, Mus musculus BalbC]
Activators (+): 4-hydroxynonenal (induction of BACE1 expression under oxidative stress determined) [Mus musculus]; H2O2 (induction of BACE1 expression under oxidative stress determined) [Mus musculus]
Specific activity: oxidative stress measured in cytosolic fractions, antibodies and immunoblot analysis performed, RNA interference and Luciferase reporter gene assay applied, stimulation of BACE1 expression by oxidative stress determined, mechanism shown to require gamma-secretase activity involving the c-jun N-terminal kinase (JNK)/c-jun pathway, inceased BACE1 levels identified in normal cells, but not in cells lacking presenilins or amyloid precursor protein, correlation with activation of JNK and c-jun determined [Mus musculus]
Source tissue: brain (cytosolic and nuclear extracts of mouse brain tissues) [Mus musculus]
Names used: BACE1 [Mus musculus]; beta-secretase [Mus musculus]

Shimizu, H.; Tosaki, A.; Kaneko, K.; Hisano, T.; Sakurai, T.; Nukina, N. Crystal structure of an active form of BACE1: an enzyme responsible for amyloid {beta} protein production (2008), Mol. Cell. Biol., 28, 3663-3671.
Organisms: Homo sapiens
Protein: BACE1 (P56817)
Substrates and products: report on crystal structure of the catalytically active form of BACE1, novel structural features of the active form of BACE1 determined, mechanism of modulation of BACE1 activity during cellular trafficking shown by crystallization
Inhibitors (-): OM99-2 (pH dependence of BACE1 activity in solution with and without OM99-2 shown, surface representation in the active site cleft with superimposed OM99-2 at pH 5 shown by crystallization, active and inactive structures determined)
Specific activity: structural features of the active form of BACE1 described, regulatory mechanism of enzymatic activity of BACE1 characterized by crystallization, conformation of the flap and subsites that promote substrate binding determined, functionally essential residues and water molecules for key role in the iterative activation of BACE1 shown, dependence of BACE1 activity on dynamics of a catalytically required aspartic acid-bound water molecule BACE1 shown, data refinement and statistics summarized
Localisation: endosome (cycling of BACE1 between the cell surface and the endosomal system, activation of BACE1 interconvertible during cellular trafficking)
pH optimum: 4.5 (pH dependence of BACE1 activity in solution shown)
pH range: 4-7 (different pH conditions used for studies on crystallization of BACE1)
Temperature optimum: 25 °C (activity assay at)
Crystal structure: structure of the active form of BACE1, dehydrated form characterized, enzyme-inhibitor complex analyzed
Names used: BACE1; beta-secretase

Kim, D.Y.; Carey, B.W.; Wang, H.; Ingano, L.A.; Binshtok, A.M.; Wertz, M.H.; Pettingell, W.H.; He, P.; Lee, V.M.; Woolf, C.J.; Kovacs, D.M. BACE1 regulates voltage-gated sodium channels and neuronal activity (2007), Nat. Cell Biol., 9, 755-764.
Organisms: Homo sapiens, Mus musculus
Protein: BACE1 (P56817) [Homo sapiens]; Bace1 (P56818) [Mus musculus]
Natural substrates and products: beta2 subunit of voltage-gated sodium channel + H2O -> ? [Homo sapiens, Mus musculus]
Substrates and products: beta2 subunit of voltage-gated sodium channel + H2O -> ? (substrate cleavage investigated, cleavage products beta2-CTFbeta and beta2-ICD characterized, multiple roles in regulating neuronal function through regulating of neuronal BACE1 substrate proteins discussed) [Homo sapiens, Mus musculus]
Inhibitors (-): membrane excitability normalized by BACE1 inhibitor GL189 in Alzheimer disease patients reveals association between BACE1 and regulatory role on voltage-gated sodium channel by cleavage of beta2 subunit [Homo sapiens]
Specific activity: beta2 subunit of voltage-gated sodium channel analyzed as substrate of BACE1, increase of mRNA and protein levels of pore-forming alpha subunit of sodium channel after cleavage observed, regulation of alpha subunit of voltage-gated sodium channel mediated through BACE1, association between BACE1 and cell-surface sodium current densities shown [Homo sapiens, Mus musculus]
Source tissue: brain (Alzheimer disease patients, endogenous processing of beta2 subunit of voltage-gated sodium channel found to be increased) [Homo sapiens]; brain (cleavage products of BACE1 determined, sodium-current densities reduced in neuroblastoma cells and hippocampal cells of transgenic mice) [Mus musculus]
Variants: BACE1 knockout mice instrumental in validating BACE1 as regulator of voltage-gated sodium channels and neuronal activity [Homo sapiens, Mus musculus]
pH optimum: 4.5 (cleavage of beta2 subunit of voltage-gated sodium channel by BACE1 observed at pH 4.5 but not at pH 7) [Homo sapiens, Mus musculus]
Names used: BACE1 [Homo sapiens, Mus musculus]; beta-secretase [Homo sapiens, Mus musculus]

Hu, X.; Hicks, C.W.; He, W.; Wong, P.; Macklin, W.B.; Trapp, B.D.; Yan, R. BACE1 modulates myelination in the central and peripheral nervous system (2006), Nat. Neurosci., 9, 1520-1525.
Organisms: Mus musculus
Protein: Bace1 (P56818) (BACE1-null and wild-type mice at the ages of 2 and 5 months)
Substrates and products: BACE1 function in regulation of myelination and myelin sheath thickness in the central and peripheral nerves determined, abolishment of BACE1 shown to be associated with altered neurological behaviors such as elevated pain sensitivity and reduced grip strength, altered neuregulin-AKT kinase signalling pathway in BACE1-null mice shown
Specific activity: genetic deletion of BACE1 causes hypomyelination, elevated pain sensitivity and reduced grip strength shown in BACE1-null mice, neuregulin-1 expression increased and cleavage products and phosphorylated AKT protein kinase shown to be decreased in BACE1-null mice, neuregulin-1 cleavage by BACE1 shown, processed neuregulin-1 regulates myelination by means of phosphorylation of AKT protein kinase in myelin-forming cells
Source tissue: brain
Variants: BACE1-null mice instrumental in validating roles of BACE1 in regulation of myelination
Names used: BACE1; beta-secretase

Fukuzaki, E.; Takuma, K.; Himeno, Y.; Yoshida, S.; Funatsu, Y.; Kitahara, Y.; Mizoguchi, H.; Ibi, D.; Koike, K.; Inoue, M.; Yamada, K. Enhanced activity of hippocampal BACE1 in a mouse model of postmenopausal memory deficits (2008), Neurosci. Lett., 433, 141-145.
Organisms: Mus musculus
Protein: Bace1 (P56818) (female ICR mice, ovariectomized or sham-operated, treated with or without daily restraint stress conditions for 6 h per day over 3 weeks)
Substrates and products: influence of combination of ovariectomy and chronic stress on BACE1 activity analyzed
Specific activity: increased BACE1 activity determined in hippocampal CA1 and CA3 regions of mice tretated by combination of ovariectomy and chronic stress, condition shown to evoke an impairment of hippocampus-dependent memory, association between stressful life after menopause and Alzheimer disease-related molecules suggested, BACE1 discussed as the most sensitive molecule
Source tissue: hippocampus (expression of BACE1 in CA1 and C3 regions analyzed under combination of chronic stress and ovariectomy)
Application: medicine (roles of BACE1 in regulation postmenopausal memory effects analyzed)
Names used: BACE1; beta-secretase

Zhu, Y.; Xiao, K.; Ma, L.; Xiong, B.; Fu, Y.; Yu, H.; Wang, W.; Wang, X.; Hu, D.; Peng, H.; Li, J.; Gong, Q.; Chai, Q.; Tang, X.; Zhang, H.; Li, J.; Shen, J. Design, synthesis and biological evaluation of novel dual inhibitors of acetylcholinesterase and beta-secretase (2009), Bioorg. Med. Chem., 17, 1600-1613.
Organisms: Homo sapiens, Mus musculus
Substrates and products: DABCYL-Ser-Glu-Val-Asn-Leu-Asp-Ala-Glu-Phe-EDANS + H2O -> ? [Mus musculus, Homo sapiens]
Inhibitors (-): (1S,2R)-N-[1-benzyl-2-hydroxy-3-(S)-[(1-benzylpiperidin-4-yl)amino]-propyl]-5-[methyl(methylsulfonyl)amino]-N'-[(R)-1-phenylethyl]isophthalamide [Homo sapiens]; (1S,2R)-N-[1-benzyl-2-hydroxy-3-(S)-[2-(1-benzylpiperidin-4-yl)ethylamino]-propyl]-5-[methyl(methylsulfonyl)-amino]-N'-[(R)-1-(4-fluorophenyl)ethyl]isophthalamide [Homo sapiens]; (1S,2R)-N-[1-benzyl-2-hydroxy-3-(S)-[2-(1-benzylpiperidin-4-yl)ethylamino]-propyl]-5-[methyl(methylsulfonyl)amino]-N'-[(R)-1-phenylethyl]isophthalamide (dual inhibitor of both beta-secretase and acetylcholinesterase, good inhibitory effects on amyloid beta production of amyloid precursor protein transfected HEK293 cells) [Homo sapiens]; (1S,2R)-N-{1-benzyl-2-hydroxy-3-(S)-[2-(1-benzylpiperidin-4-yl)ethylamino]-propyl}-5-[methyl(methylsulfonyl)amino]-N'-[(R)-1-phenylethyl]isophthalamide (dual inhibitor of both beta-secretase and acetylcholinesterase. Intracerebroventricular injection of into amyloid precursor protein transgenic mice causes a 29% reduction of amyloid beta1-40 production) [Mus musculus]; N-[(4S,5S,7R)-2-[7-(1-benzylpiperidin-4-yl)]methylcarbamoyl-5-hydroxy-2-methyloct-4-yl]-N'-[(R)-1-(4-fluorophenyl)ethyl-5-methyl(methylsulfonyl)amino]isophthalamide [Homo sapiens]
IC50: 0.000222 mM for (1S,2R)-N-[1-benzyl-2-hydroxy-3-(S)-[2-(1-benzylpiperidin-4-yl)ethylamino]-propyl]-5-[methyl(methylsulfonyl)-amino]-N'-[(R)-1-(4-fluorophenyl)ethyl]isophthalamide (pH 4.0) [Homo sapiens]; 0.000511 mM for (1S,2R)-N-[1-benzyl-2-hydroxy-3-(S)-[(1-benzylpiperidin-4-yl)amino]-propyl]-5-[methyl(methylsulfonyl)amino]-N'-[(R)-1-phenylethyl]isophthalamide (pH 4.0) [Homo sapiens]; 0.000567 mM for (1S,2R)-N-[1-benzyl-2-hydroxy-3-(S)-[2-(1-benzylpiperidin-4-yl)ethylamino]-propyl]-5-[methyl(methylsulfonyl)amino]-N'-[(R)-1-phenylethyl]isophthalamide (pH 4.0) [Homo sapiens]; 0.000616 mM for N-[(4S,5S,7R)-2-[7-(1-benzylpiperidin-4-yl)]methylcarbamoyl-5-hydroxy-2-methyloct-4-yl]-N'-[(R)-1-(4-fluorophenyl)ethyl-5-methyl(methylsulfonyl)amino]isophthalamide (pH 4.0) [Homo sapiens]

Boehme, L.; Hoffmann, T.; Manhart, S.; Wolf, R.; Demuth, H.U. Isoaspartate containing amyloid precursor protein derived peptides alter efficacy and specificity of potential beta-secretases (2008), Biol. Chem., 389, 1055-1066.
Organisms: Homo sapiens
Substrates and products: no substrate: RE(Edans)EVKMisoDAEFK(Dabcyl)R-NH2, substrate derived from amyloid beta positions -4 to 4, wild-type, containing isoAsp at position 1, and RE(Edans)EVNLisoDAEFK(Dabcyl)R-NH2, substrate derived from amyloid beta -4 to 4, Swedish mutation, containing isoAsp at position 1; RE(EDANS)EVKMDAEFK(Dabcyl)R-NH2 + H2O -> ? (substrate derived from amyloid beta positions -4 to 4, wild-type, internally fluorescent quenched. Very poor substrate); RE(EDANS)EVNLDAEFK(Dabcyl)R-NH2 + H2O -> ? (substrate derived from amyloid beta positions -4 to 4, Swedish mutation, internally fluorescent quenched)
KM: 12.8 mM for RE(EDANS)EVNLDAEFK(Dabcyl)R-NH2
kcat: 0.000068 s-1 for RE(EDANS)EVNLDAEFK(Dabcyl)R-NH2
Source tissue: commercial preparation (recombinant protein)

Ghosh, A.K.; Kumaragurubaran, N.; Hong, L.; Kulkarni, S.; Xu, X.; Miller, H.B.; Reddy, D.S.; Weerasena, V.; Turner, R.; Chang, W.; Koelsch, G.; Tang, J. Potent memapsin 2 (beta-secretase) inhibitors: design, synthesis, protein-ligand X-ray structure, and in vivo evaluation (2008), Bioorg. Med. Chem. Lett., 18, 1031-1036.
Organisms: Homo sapiens, Mus musculus
Substrates and products: Arg-Glu(EDANS)-Glu-Val-Asn-Leu-Asp-Ala-Glu-Phe-Lys(Dabcyl)-Arg + H2O -> ? [Homo sapiens]
Inhibitors (-): N-[(1S,2R)-1-benzyl-2-hydroxy-3-[(3-ethoxybenzyl)amino]propyl]-5-[methyl(methylsulfonyl)amino]-N'-[(1R)-1-phenylethyl]benzene-1,3-dicarboxamide [Homo sapiens]; N-[(1S,2R)-1-benzyl-2-hydroxy-3-[(3-ethoxybenzyl)amino]propyl]-5-[methyl(methylsulfonyl)amino]-N'-[(1R)-1-phenylethyl]benzene-1,3-dicarboxamide (up to 65% reduction of plasma amyloid beta in transgenic mice) [Mus musculus]
Ki: 0.0000018 mM for N-[(1S,2R)-1-benzyl-2-hydroxy-3-[(3-ethoxybenzyl)amino]propyl]-5-[methyl(methylsulfonyl)amino]-N'-[(1R)-1-phenylethyl]benzene-1,3-dicarboxamide (pH 4.5, 37°C) [Homo sapiens]
Crystal structure: in complex with inhibitor N-[(1S,2R)-1-benzyl-2-hydroxy-3-[(3-ethoxybenzyl)amino]propyl]-5-[methyl(methylsulfonyl)amino]-N'-[(1R)-1-phenylethyl]benzene-1,3-dicarboxamide [Homo sapiens]

Fujimoto, T.; Matsushita, Y.; Gouda, H.; Yamaotsu, N.; Hirono, S. In silico multi-filter screening approaches for developing novel beta-secretase inhibitors (2008), Bioorg. Med. Chem. Lett., 18, 2771-2775.
Organisms: Homo sapiens
Inhibitors (-): 1,1'-piperazine-1,4-diylbis[3-(3,6-dichloro-9H-carbazol-9-yl)propan-2-ol] (inhibitor identified by in silico mulit-filter approaches. Calculated binding free energy of R,S-isomer -48 kcal/mol); 1,1'-piperazine-1,4-diylbis[3-(9H-carbazol-9-yl)propan-2-ol] (inhibitor identified by in silico mulit-filter approaches. Calculated binding free energy of S,R-isomer -48.2 kcal/mol)
Application: analysis (identification of potential inhibitors of beta-secretase using in silico multi-filter techniques, substructure screening, computer-aided ligand docking, binding free energy calculations, and partial interaction energy analyses. Method retrieves all known inhibitors from the compound database investigated)

Machauer, R.; Veenstra, S.; Rondeau, J.M.; Tintelnot-Blomley, M.; Betschart, C.; Neumann, U.; Paganetti, P. Structure-based design and synthesis of macrocyclic peptidomimetic beta-secretase (BACE-1) inhibitors (2009), Bioorg. Med. Chem. Lett., 19, 1361-1365.
Organisms: Homo sapiens
Protein: BACE1 (P56817)
Inhibitors (-): (2R,4S)-N-butyl-4-hydroxy-2-methyl-4-[(2S,5S,7R)-1,2,7-trimethyl-3,16-dioxo-1,4-diazacyclohexadecan-5-yl]butanamide (56fold selectivity for beta-secretase over cathepsin D); (2R,4S)-N-butyl-4-[(2S,5S,7R)-2,7-dimethyl-3,15-dioxo-1,4-diazacyclopentadecan-5-yl]-4-hydroxy-2-methylbutanamide; (2R,4S)-N-butyl-4-[(2S,5S,7R)-2,7-dimethyl-3,16-dioxo-1,4-diazacyclohexadecan-5-yl]-4-hydroxy-2-methylbutanamide
IC50: 0.00015 mM for (2R,4S)-N-butyl-4-hydroxy-2-methyl-4-[(2S,5S,7R)-1,2,7-trimethyl-3,16-dioxo-1,4-diazacyclohexadecan-5-yl]butanamide; 0.00025 mM for (2R,4S)-N-butyl-4-[(2S,5S,7R)-2,7-dimethyl-3,16-dioxo-1,4-diazacyclohexadecan-5-yl]-4-hydroxy-2-methylbutanamide; 0.00059 mM for (2R,4S)-N-butyl-4-[(2S,5S,7R)-2,7-dimethyl-3,15-dioxo-1,4-diazacyclopentadecan-5-yl]-4-hydroxy-2-methylbutanamide
Crystal structure: in complex with inhibitor (2R,4S)-N-butyl-4-[(2S,5S,7R)-2,7-dimethyl-3,15-dioxo-1,4-diazacyclopentadecan-5-yl]-4-hydroxy-2-methylbutanamide